Organism: Mus musculus

Ligands in cell-cell communication lists:
- Ptdss1 (Phosphatidylserine synthase 1): listed by Baccin 2020, Cain 2020, LIANA mouse consensus, NicheNet v1, OmniPath ligrecextra, Skelly 2018; stimulation; membrane ligand; curators' verdict: irrelevant; PMID 10811223
- Rspo2 (R-spondin-2): listed by NicheNet v1; predicted

Receptor: Jmjd6
Protein name: Bifunctional arginine demethylase and lysyl-hydroxylase JMJD6